Organism: Arabidopsis thaliana

Receptors in cell-cell communication lists:
1. RGS1 (Regulator of G protein signaling 1): listed by PlantPhoneDB; from BIOGRID

Ligand: Prx37